Candidate Homo sapiens genes, from OCR of the figure and alias matching: FASN, CERS1, CERS2, ST3GAL5, ASAH1

Caption: Neurological disorders related to changes in sphingolipids and ceramide levels. Several patient mutations in key enzymes of the sphingolipid pathway have been identified. These mutations will give rise to unbalanced levels of sphingolipid. Some have a direct impact on de novo ceramide synthesis and downstream metabolites, such as mutations in CERSs (Mosbech et al. 2014; Vanni et al. 2014) and FASN (Bowers et al. 2020) (upper panel). Mutations can also impact the synthesis of complex sphingolipids downstream of ceramide, thus, ST3GAL5 mutations (centre left) will affect the production of complex gangliosides such as GM3. Mutations can affect other levels of ceramide production, such as in ASAH1 (centre right) (Courage et al. 2021), present in lysosomes, mutations impacting ceramide production in other subcellular compartments. Mutations can also perturb ceramide transport and levels in the ER and Golgi apparatus. The CERT enzyme (lower panel) is involved in the transport of ceramides between the ER and Golgi apparatus. CERT mutations (Gehin et al. 2023) perturb this transport, which impacts upstream and downstream metabolite levels. All these changes in sphingolipid synthesis and localization will trigger lipotoxicity, which can lead to cellular dysfunction. Green arrow: Upregulation, Red arrow: Downregulation, Dotted black arrow: Indirect effect, Black arrow: Direct effect. DhCer, Dihydroceramide, ID, Intellectual disability; Lac Cer, Lactosylceramide; PME, Progressive myoclonic epilepsy
Paper: Fundamental Neurochemistry Review: Sphingolipids and Ceramides in Brain Development. Kaviya Chinnappa, et al. J Neurochem. 2025 Oct 21;169(10). PMC12541296, F5
Pathway figure: Neurological disorders related to changes in sphingolipids and ceramide levels
